Relations of Homo sapiens KMT5A in Comparative Toxicogenomics Database, through Pathway Commons
Pathway Commons computed the links between genes from records about chemicals. Many just mean that two genes share a chemical or a treatment in the cited papers.

KMT5A is affected by 17beta-estradiol [PMID 27114721, 32030086]; CGP 52608 [PMID 28238834]; acrylamide [PMID 32763439]; aflatoxin B1 [PMID 22100608]; all-trans-retinoic acid [PMID 33167477]; benzo[a]pyrene [PMID 30157460]; berberine [PMID 27311644]; bisphenol A [PMID 27114721, 28765096, 30303745, 33221593, 33296240]; cadmium atom [PMID 24376830]; cobalt dichloride [PMID 19376846]; copper(II) sulfate [PMID 19549813]; curcumin [PMID 25256401]; cyclosporin A [PMID 25562108]; diethylstilbestrol [PMID 36621641]; doxorubicin [PMID 29803840]; endosulfan [PMID 26615145]; ethanol [PMID 35149083]; fulvestrant [PMID 27114721]; lead(0) [PMID 28903495]; methylmercury chloride [PMID 28001369]; sodium arsenite [PMID 32844245]; valproic acid [PMID 23179753]; zearalenone [PMID 32119988].
KMT5A is in a complex with RORA.